Caption: Mitochondrial energy metabolism in microglia. The high energy consumption of microglia to maintain immune functions is regulated by mitochondria. Under normal circumstances, microglia mainly use glucose oxidation for energy supply. First, after being transported into the cell, glucose is converted into pyruvate through the glycolytic pathway. Pyruvate is then converted into acetyl-CoA in the mitochondria, which participates in the TCA cycle and generates a small amount of energy. The subsequent ETC creates a chemical gradient by transferring electrons that powers the production of ATP. When being insulted by pathogenic factors (e.g., Aβ, p-Tau proteins, etc.) or in a state of stress, energy demands of microglia increase. Microglia exert metabolic flexibility to switch from OXPHOS to glycolysis for energy supply. In addition, microglia also use fatty acids and glutamine as alternative energy sources under some conditions
Paper: Mitochondrial dysfunction in microglia: a novel perspective for pathogenesis of Alzheimer’s disease. Yun Li, et al. J Neuroinflammation. 2022;19:248. PMC9535890, F2
Pathway figure: Mitochondrial dysfunction in microglia: a novel perspective for pathogenesis of Alzheimer’s disease
